One subsystem of Published model mus_musculus, a genome-scale metabolic model of an organism that the file does not name: 20 reactions.
The model file names no subsystems; reactions are grouped by the subsystem or pathway that their identifiers have in BiGG, VMH, KEGG or MetaCyc, so a group may be only a fragment of its pathway.

- 2-Oxoglutarate + L-Phenylalanine <=> L-Glutamate + Phenylpyruvate in the cytosol. L-Phenylalanine:2-oxoglutarate aminotransferase, no gene assigned.
- Oxygen + Phenylpyruvate => CO2 + 2-Hydroxyphenylacetate in the cytosol. Phenylpyruvate:oxygen oxidoreductase (hydroxylating,decarboxylating), no gene assigned.
- 2-Hydroxyphenylacetate => 2,6-Dihydroxyphenylacetate in the cytosol. rxn03404, no gene assigned.
- Phenylpyruvate <=> enol-Phenylpyruvate in the cytosol. Phenylpyruvate keto-enol-isomerase, no gene assigned.
- 2-Oxoglutarate_mt [cytosol] + L-Phenylalanine_mt [mitochondria] <=> L-Glutamate_mt [mitochondria] + Phenylpyruvate_mt [mitochondria]. L-Phenylalanine:2-oxoglutarate aminotransferase, no gene assigned.
- L-Phenylalanine => 2-Phenylacetamide in the cytosol. Donor:hydrogen-peroxide oxidoreductase, no gene assigned.
- L-Phenylalanine => CO2 + Phenethylamine in the cytosol. L-Phenylalanine carboxy-lyase, no gene assigned.
- H2O + Oxygen + Phenethylamine => NH3 + H2O2 + Phenylacetaldehyde in the cytosol. Phenethylamine:oxygen oxidoreductase (deaminating), no gene assigned.
- H2O + Phenylacetaldehyde <=> NADH + H+ + Phenylacetic acid in the cytosol. Phenylacetaldehyde:NAD+ oxidoreductase, no gene assigned.
- H2O + Phenylacetaldehyde <=> NADPH + H+ + Phenylacetic acid in the cytosol. Aldehyde:NADP+ oxidoreductase, no gene assigned.
- Oxygen + L-Phenylalanine + Tetrahydrobiopterin => H2O + L-Tyrosine + Dihydrobiopterin in the cytosol. L-Phenylalanine,tetrahydrobiopterin:oxygen oxidoreductase, no gene assigned.
- H2O_mt [cytosol] + Oxygen_mt [cytosol] + Phenethylamine_mt [mitochondria] => NH3_mt [cytosol] + H2O2_mt [mitochondria] + Phenylacetaldehyde_mt [mitochondria]. Phenethylamine:oxygen oxidoreductase (deaminating), no gene assigned.
- Glycine_mt [cytosol] + Phenylacetyl-CoA_mt [mitochondria] <=> CoA_mt [mitochondria] + Phenylacetylglycine_mt [mitochondria]. rxn04073, no gene assigned.
- CoA_mt + 3-Oxoadipyl-CoA_mt => Acetyl-CoA_mt + Succinyl-CoA_mt in the mitochondria. Succinyl-CoA:acetyl-CoA C-acyltransferase, no gene assigned.
- Glycine + Phenylacetyl-CoA <=> Phenylacetylglycine in the cytosol. rxn04073, no gene assigned.
- H2O + 5-Carboxy-2-pentenoyl-CoA => (3S)-3-Hydroxyadipyl-CoA in the cytosol. (3S)-3-hydroxyacyl-CoA hydro-lyase, no gene assigned.
- (3S)-3-Hydroxyadipyl-CoA => NADH + H+ + 3-Oxoadipyl-CoA in the cytosol. (S)-3-hydroxyacyl-CoA:NAD+ oxidoreductase, no gene assigned.
- 3-Oxoadipyl-CoA => Acetyl-CoA + Succinyl-CoA in the cytosol. Succinyl-CoA:acetyl-CoA C-acyltransferase, no gene assigned.
- H2O_mt [cytosol] + 5-Carboxy-2-pentenoyl-CoA_mt [mitochondria] => (3S)-3-Hydroxyadipyl-CoA_mt [mitochondria]. (3S)-3-hydroxyacyl-CoA hydro-lyase, no gene assigned.
- NAD+_mt [mitochondria] + (3S)-3-Hydroxyadipyl-CoA_mt [mitochondria] => NADH_mt [cytosol] + H+_mt [cytosol] + 3-Oxoadipyl-CoA_mt [mitochondria]. (S)-3-hydroxyacyl-CoA:NAD+ oxidoreductase, no gene assigned.

Subsystem: Phenylalanine metabolism